L-methionine biosynthesis via de novo pathway in Psychromonas ingrahamii (strain DSM 17664 / CCUG 51855 / 37)

Class: Amino-acid biosynthesis

Sub-pathway: L-methionine from L-homocysteine (MetE route)
Step 1 of 1: 5-methyltetrahydropteroyltriglutamate--homocysteine methyltransferase, gene metE (Ping_3386), UniProt A1T007, EC 2.1.1.14
  5-methyltetrahydropteroyltri-L-glutamate + L-homocysteine = tetrahydropteroyltri-L-glutamate + L-methionine [RHEA:21196]
  Cofactors: Zn(2+)
  Evidence for the pathway: by sequence model

Sub-pathway: O-succinyl-L-homoserine from L-homoserine
Step 1 of 1: Homoserine O-succinyltransferase, gene metAS (Ping_0112), UniProt A1SR71, EC 2.3.1.46
  L-homoserine + succinyl-CoA = O-succinyl-L-homoserine + CoA [RHEA:22008]
  Location: Cytoplasm
  Function: Transfers a succinyl group from succinyl-CoA to L-homoserine, forming succinyl-L-homoserine.
  Evidence for the pathway: by sequence model
